MAP2K3 (Homo sapiens): relations recorded in PhosphoSitePlus

MAP2K3 changes the state of MAPK13 [PMID 9790884, 10066767, 10201954, 11460167, 12217523, 12620219 and 23 more]; MAPK14 [PMID 7535770, 7592586, 7693711, 7839144, 7914033, 7997261 and 397 more].
MAP2K3 controls phosphorylation of MAPK13 [PMID 9790884, 10066767, 10201954, 11460167, 12217523, 12620219 and 23 more]; MAPK14 [PMID 7535770, 7592586, 7693711, 7839144, 7914033, 7997261 and 397 more].
MAP2K3 has its phosphorylation controlled by MAP3K11 [PMID 8622669, 9003778, 9162092, 11971971, 12761204, 17438131 and 25 more]; MAP3K5 [PMID 8533096, 8622669, 8663074, 8974401, 9003778, 9162092 and 38 more]; MAP3K8 [PMID 8622669, 9003778, 9162092, 11971971, 12761204, 17438131 and 25 more].